Pathway figure: Diagram of mitochondrial fusion, fission, autophagy and transport mechanisms
Paper: Decoding mitochondrial signaling: neutrophil-tumor cell crosstalk in orchestrating cancer progression. Qian Shen, et al. J Transl Med. 2026;24(NA). PMC13015078, F1
Candidate Homo sapiens genes, from OCR of the figure and alias matching: MFN2, MFN1, MFF, FIS1, OPA1, PINK1, PHB2, OPTN, BNIP3, MUL1, FUNDC1

Caption: Diagram of mitochondrial fusion, fission, autophagy and transport mechanisms. Mitochondria complete fusion through Mfn1/2 on the OMM and Opa1 on the IMM. Mitochondria promote mitochondrial fission through Drp1 on the OMM with its receptors FIS1, mff, and MiD49 and MiD51; mitochondrial movement along microtubules is driven by kinesin-1 and dynein/dynactin complexes, which interact with TRAK family adapter proteins and are mediated by Miro proteins; mitophagy is divided into Ub-dependent pathways and Ub-independent pathways. The Ub-dependent pathways are mainly mediated through the PINK1-parkin pathway. The parkin pathway and Ub-independent pathways are mainly mediated by various proteins containing an LIR region
